Protein: CASP3 (caspase 3)
Species: Homo sapiens
Database: PhosphoSitePlus regulatory sites
Protein type: Apoptosis; EC 3.4.22.56; Motility/polarity/chemotaxis; Protease
UniProt: P42574

Modified sites with a known effect (3):
- S150 phosphorylation: FRGDRCRsLTGKPKL | domain Peptidase_C14 | function: molecular association, regulation; activity, inhibited | process: neural plasticity; apoptosis, inhibited | protein binding: GluR1 (disrupted) | PMID 14970175; 33176141
- T152 phosphorylation: GDRCRSLtGKPKLFI | domain Peptidase_C14 | function: enzymatic activity, inhibited | PMID 29414778
- S249 phosphorylation: KVATEFEsFSFDATF | domain Peptidase_C14 | function: enzymatic activity, inhibited | PMID 29414778
